DDX60: innate immunity interactions
Curated in InnateDB. Organism: Homo sapiens.

- DDX60 interacts with POLR2F (transcriptional regulation; DDX60 dna). chromatin immunoprecipitation assay, lymphocyte, Burkitt lymphoma cell line, PMID 23994473